Interaction between BAs and the TGR5 signaling pathwayThese are three major metabolic pathways in the TGR5 signaling pathway
Regulation of bile acid metabolism-related signaling pathways by gut microbiota in diseases. Er-teng Jia, et al. J Zhejiang Univ Sci B. 2019 Oct;20(10):781-792. PMC6751489, F3

Interaction between BAs and the TGR5 signaling pathwayThese are three major metabolic pathways in the TGR5 signaling pathway. BAs can affect glucose and energy metabolism by activating TGR5, and are involved in anti-inflammatory immune regulation. BAs, bile acids; TGR5, G protein-coupled BA receptor; cAMP, cyclic adenosine monophosphate; GLP-1, glucagon-like peptide-1; D2, type 2 deiodinase; T4, thyroid hormone; T3, triiodothyronine; PKA, protein kinase A; CRE, cyclic AMP response element; CREB-P, cyclic AMP response element binding protein

Text mining of the figure suggests these Homo sapiens genes: PRKAR1A, PRKAR1B, PRKAR2A, PRKAR2B, PRKACA, PRKACB, PRKACG, BAS, CREB1, CREB3, CREB5, CREB3L1, CREB3L2, CREB3L3, CREB3L4, CREM, ATF1, ATF2, GPBAR1, GCG, GLP1R, ZGLP1, CD36, FAT1, IL6, IL1B, TNF, NFKB1
